Organism: Homo sapiens

Complexes listed under this subunit:
1. [this subunit] x2 [PDB; PDB:1upl]
2. STK25, [this subunit] [PDB; PDB:4nzw]
3. STRADA, [this subunit] [PDB; PDB:3gni, PDB:1upk]
4. STK26 x2, [this subunit] [PDB; PDB:4fzd, PDB:4fzf, PDB:4fza]

Subunit: CAB39